Ortholog: mitochondrial fission process protein 1
KEGG ortholog K17981
Symbol: MTFP1, MTP18

Functional classification
* KEGG Orthology (KO) > Brite Hierarchies > Protein families: genetic information processing > Mitochondrial biogenesis
* Mitochondrial biogenesis > Mitochondrial quality control factors > Mitochondrial dynamics > Morphogenesis factors

Genes in model organisms
* Homo sapiens (human): MTFP1
* Mus musculus (house mouse): Mtfp1
* Drosophila melanogaster (fruit fly): CG7772
* Caenorhabditis elegans (nematode): T13C5.6, mtp-18
* Rattus norvegicus (rat): Mtfp1
* Danio rerio (zebrafish): mtfp1

References
* Tondera D et al. The mitochondrial protein MTP18 contributes to mitochondrial fission in mammalian cells. J Cell Sci 118:3049-59 (2005) doi:10.1242/jcs.02415
